Organism: Homo sapiens

Regulation collected from pathway and interaction resources:
- EGR1 (Early growth response protein 1) represses transcription of [this gene product] [ExTRI, NTNU.Curated, PAZAR, DoRothEA confidence D; PMID 9915860]
- Small molecules without a cited paper, each acts on [this gene product]: 148124, 36314, 36462 [CancerDrugsDB]

Intercellular roles and location: intracellular

Target: PGP
Identifier: A6NDG6
Protein name: Phosphoglycolate phosphatase